MNXR171510: reaction in the MetaNetX namespace

Reaction: 5-amino-1-(5-phospho-beta-D-ribosyl)imidazole-4-carboxamide [side 1] + 3',3'-cGAMP [side 2] = 5-amino-1-(5-phospho-beta-D-ribosyl)imidazole-4-carboxamide [side 2] + 3',3'-cGAMP [side 1]
Mass and charge balanced. Transport between compartments.
Compounds:
- 5-amino-1-(5-phospho-beta-D-ribosyl)imidazole-4-carboxamide (MNXM1103365; chebi:58475), C9H13N4O8P, charge -2, SMILES NC(=O)C1=C(N)N([C@@H]2O[C@H](COP(=O)([O-])[O-])[C@@H](O)[C@H]2O)C=N1
- 3',3'-cGAMP (MNXM730700; chebi:71501), C20H22N10O13P2, charge -2, SMILES NC1=NC2=C(N=CN2[C@@H]2O[C@@H]3COP(=O)([O-])O[C@H]4[C@@H](O)[C@H](N5C=NC6=C(N)N=CN=C65)O[C@@H]4COP(=O)([O-])O[C@H]3[C@H]2O)C(=O)N1

The same reaction in each source database:
- Rhea 60468: 3',3'-cGAMP(out) + 5-amino-1-(5-phospho-beta-D-ribosyl)imidazole-4-carboxamide(in) = 3',3'-cGAMP(in) + 5-amino-1-(5-phospho-beta-D-ribosyl)imidazole-4-carboxamide(out)
